ATF5 (activating transcription factor 5)
Homo sapiens, CollecTRI2

Regulator class: DNA-binding transcription factor
Content: signed links from curated resources and from text mining of abstracts (ExTRI2); counts in brackets are statements of an increase or a decrease

Activated targets (32):
- ADCY3 (adenylate cyclase 3): ExTRI2; PMID 24120133
- ASNS (asparagine synthetase (glutamine-hydrolyzing)): ExTRI2, GEREDB, NTNU Curated (3 up, 0 down); PMID 16164412, 21972289
- AVPR2 (arginine vasopressin receptor 2): ExTRI2; PMID 31309319
- BAX (BCL2 associated X, apoptosis regulator): ExTRI2 (3 up, 1 down); PMID 34212271, 23060563, 35939173, 37913858
- BCL2 (BCL2 apoptosis regulator): ExTRI2, TRRUST (7 up, 2 down); PMID 21212266, 23018213, 23060563, 35939173, 37913858, 21521685, 37847329, 27126996
- CASP3 (caspase 3): ExTRI2; PMID 37913858
- CCND3 (cyclin D3): ExTRI2, TRRUST, GOA, GEREDB (6 up, 0 down); PMID 16300731
- CEBPA (CCAAT enhancer binding protein alpha): ExTRI2, NTNU Curated (4 up, 0 down); PMID 24216764, 25512613
- CEBPB (CCAAT enhancer binding protein beta): ExTRI2, NTNU Curated (3 up, 0 down); PMID 24216764, 31676720
- CEBPD (CCAAT enhancer binding protein delta): ExTRI2; PMID 31676720
- CHAC1 (ChaC glutathione specific gamma-glutamylcyclotransferase 1): ExTRI2; PMID 30174228
- CLPP (caseinolytic mitochondrial matrix peptidase proteolytic subunit): ExTRI2; PMID 37847329
- CREB1 (cAMP responsive element binding protein 1): TRRUST; PMID 17140605
- CYP2B6 (cytochrome P450 family 2 subfamily B member 6): ExTRI2, TRRUST, SIGNOR, GEREDB (8 up, 0 down); PMID 18332083
- CYP2C9 (cytochrome P450 family 2 subfamily C member 9): ExTRI2; PMID 26679606
- CYP2E1 (cytochrome P450 family 2 subfamily E member 1): ExTRI2; PMID 26679606
- CYP3A4 (cytochrome P450 family 3 subfamily A member 4): ExTRI2; PMID 33290741
- DVL1 (dishevelled segment polarity protein 1): ExTRI2; PMID 34895217
- EGR1 (early growth response 1): ExTRI2, TRRUST, NTNU Curated (6 up, 0 down); PMID 19531563, 21791614, 21521685
- GPT2 (glutamic--pyruvic transaminase 2): ExTRI2; PMID 30174228
- HSPA9 (heat shock protein family A (Hsp70) member 9): ExTRI2; PMID 31439814, 33640883
- HSPB1 (heat shock protein family B (small) member 1): ExTRI2 (4 up, 0 down); PMID 17606386, 36521306
- HSPD1 (heat shock protein family D (Hsp60) member 1): ExTRI2 (4 up, 0 down); PMID 37095454, 37847329, 31439814, 33640883
- INCA1 (inhibitor of CDK, cyclin A1 interacting protein 1): ExTRI2; PMID 37286744
- ITGA2 (integrin subunit alpha 2): ExTRI2 (2 up, 0 down); PMID 27125458
- ITGB1 (integrin subunit beta 1): ExTRI2 (2 up, 0 down); PMID 27125458
- LONP1 (lon peptidase 1, mitochondrial): ExTRI2 (3 up, 0 down); PMID 37095454, 33319071
- MCL1 (MCL1 apoptosis regulator, BCL2 family member): ExTRI2, GEREDB (4 up, 0 down); PMID 20495567, 22936798, 28861715
- PDX1 (pancreatic and duodenal homeobox 1): ExTRI2; PMID 30174228
- SLC7A1 (solute carrier family 7 member 1): ExTRI2; PMID 30174228
- SOD1 (superoxide dismutase 1): ExTRI2; PMID 37913858
- TOMM22 (translocase of outer mitochondrial membrane 22): ExTRI2; PMID 33319071

Repressed targets (17):
- MTOR (mechanistic target of rapamycin kinase): ExTRI2 (1 up, 1 down); PMID 21715304, 23321675
- PPARGC1A (PPARG coactivator 1 alpha): ExTRI2, NTNU Curated (3 up, 1 down); PMID 19376136, 33425220, 36332794
- SAA2 (serum amyloid A2): ExTRI2, NTNU Curated (0 up, 3 down); PMID 24379400
- HSPA5 (heat shock protein family A (Hsp70) member 5): ExTRI2 (0 up, 2 down); PMID 37847329, 37913858
- SH2D1A (SH2 domain containing 1A): ExTRI2, TRRUST (0 up, 4 down); PMID 18832568
- IDH2 (isocitrate dehydrogenase (NADP(+)) 2): ExTRI2; PMID 34611283
- WNT7B (Wnt family member 7B): ExTRI2; PMID 34262025
- DDIT3 (DNA damage inducible transcript 3): ExTRI2, GEREDB, NTNU Curated (5 up, 2 down); PMID 20654631, 37913858, 37847329
- USP9X (ubiquitin specific peptidase 9 X-linked): ExTRI2; PMID 27126996
- GSK3B (glycogen synthase kinase 3 beta): ExTRI2; PMID 34262025
- ATF4 (activating transcription factor 4): ExTRI2 (1 up, 2 down); PMID 37913858, 37847329, 30174228
- BMF (Bcl2 modifying factor): ExTRI2; PMID 38014922
- SAA1 (serum amyloid A1): ExTRI2 (0 up, 2 down); PMID 24379400
- EIF2AK3 (eukaryotic translation initiation factor 2 alpha kinase 3): ExTRI2; PMID 37913858
- TP63 (tumor protein p63): ExTRI2; PMID 19293535
- TP53 (tumor protein p53): ExTRI2 (0 up, 2 down); PMID 19293535
- ID1 (inhibitor of DNA binding 1): ExTRI2, TRRUST (0 up, 2 down); PMID 18701499

Targets with no sign in the literature, given a positive sign by the database's default rules (6):
- CCK (cholecystokinin): ExTRI2; PMID 36516750
- DISC1 (DISC1 scaffold protein): TRRUST, TFactS, DoRothEA_A; PMID 12812986
- GFAP (glial fibrillary acidic protein): ExTRI2; PMID 21725368
- LEP (leptin): ExTRI2; PMID 36516750
- PMAIP1 (phorbol-12-myristate-13-acetate-induced protein 1): ExTRI2; PMID 23761072
- RTP1 (receptor transporter protein 1): ExTRI2; PMID 33825962
